TP53TG5: pathway-derived functional interactions
Reactome functional interaction network. Organism: Homo sapiens.

TP53TG5 is acted on by [expression control] TP53.